fatty acyl-CoA reductase
Rhea reaction RHEA:36303

Enzyme classification: EC 1.2.1.n2, fatty acyl-CoA reductase
Equation: a fatty acyl-CoA + 2 NADPH + 2 H(+) = a long-chain primary fatty alcohol + 2 NADP(+) + CoA
Left side:
- a fatty acyl-CoA [fatty acyl-CoA(4−)]: CHEBI:77636; formula C22H31N7O17P3SR, charge -4; SMILES *C(=O)SCCNC(=O)CCNC(=O)[C@H](O)C(C)(C)COP(=O)([O-])OP(=O)([O-])OC[C@H]1O[C@@H](n2cnc3c(N)ncnc32)[C@H](O)[C@@H]1OP(=O)([O-])[O-]
- 2 x NADPH [NADPH(4−)]: CHEBI:57783; formula C21H26N7O17P3, charge -4; SMILES NC(=O)C1=CN([C@@H]2O[C@H](COP(=O)([O-])OP(=O)([O-])OC[C@H]3O[C@@H](n4cnc5c(N)ncnc54)[C@H](OP(=O)([O-])[O-])[C@@H]3O)[C@@H](O)[C@H]2O)C=CC1
- 2 x H(+) [hydron]: CHEBI:15378; formula H, charge 1; SMILES [H+]
Right side:
- a long-chain primary fatty alcohol [long-chain primary fatty alcohol]: CHEBI:77396; formula CH3OR, charge 0; SMILES *CO
- CoA [coenzyme A(4−)]: CHEBI:57287; formula C21H32N7O16P3S, charge -4; SMILES CC(C)(COP(=O)([O-])OP(=O)([O-])OC[C@H]1O[C@@H](n2cnc3c(N)ncnc32)[C@H](O)[C@@H]1OP(=O)([O-])[O-])[C@@H](O)C(=O)NCCC(=O)NCCS
- 2 x NADP(+) [NADP(3−)]: CHEBI:58349; formula C21H25N7O17P3, charge -3; SMILES NC(=O)c1ccc[n+]([C@@H]2O[C@H](COP(=O)([O-])OP(=O)([O-])OC[C@H]3O[C@@H](n4cnc5c(N)ncnc54)[C@H](OP(=O)([O-])[O-])[C@@H]3O)[C@@H](O)[C@H]2O)c1
Reaction SMILES (left to right): *C(=O)SCCNC(=O)CCNC(=O)[C@H](O)C(C)(C)COP(=O)([O-])OP(=O)([O-])OC[C@H]1O[C@@H](N2C=NC3=C2N=CN=C3N)[C@H](O)[C@@H]1OP(=O)([O-])[O-].NC(=O)C1=CN([C@@H]2O[C@H](COP(=O)([O-])OP(=O)([O-])OC[C@H]3O[C@@H](N4C=NC5=C4N=CN=C5N)[C@H](OP(=O)([O-])[O-])[C@@H]3O)[C@@H](O)[C@H]2O)C=CC1.NC(=O)C1=CN([C@@H]2O[C@H](COP(=O)([O-])OP(=O)([O-])OC[C@H]3O[C@@H](N4C=NC5=C4N=CN=C5N)[C@H](OP(=O)([O-])[O-])[C@@H]3O)[C@@H](O)[C@H]2O)C=CC1.[H+].[H+]>>*CO.NC(=O)C1=CC=C[N+]([C@@H]2O[C@H](COP(=O)([O-])OP(=O)([O-])OC[C@H]3O[C@@H](N4C=NC5=C4N=CN=C5N)[C@H](OP(=O)([O-])[O-])[C@@H]3O)[C@@H](O)[C@H]2O)=C1.NC(=O)C1=CC=C[N+]([C@@H]2O[C@H](COP(=O)([O-])OP(=O)([O-])OC[C@H]3O[C@@H](N4C=NC5=C4N=CN=C5N)[C@H](OP(=O)([O-])[O-])[C@@H]3O)[C@@H](O)[C@H]2O)=C1.CC(C)(COP(=O)([O-])OP(=O)([O-])OC[C@H]1O[C@@H](N2C=NC3=C2N=CN=C3N)[C@H](O)[C@@H]1OP(=O)([O-])[O-])[C@@H](O)C(=O)NCCC(=O)NCCS
Status: approved, chemically balanced.
Cross-references: KEGG R09470
General form of 2 reaction(s):
- (9Z)-octadecenoyl-CoA + 2 NADPH + 2 H(+) = (9Z)-octadecen-1-ol + 2 NADP(+) + CoA (RHEA:36323)
- (9Z,12Z)-octadecadienoyl-CoA + 2 NADPH + 2 H(+) = (9Z,12Z)-octadecadien-1-ol + 2 NADP(+) + CoA (RHEA:36363)

Literature: PMID:15220348
